MNXR118840: reaction in the MetaNetX namespace

Reaction: (R)-beta-hydroxy-L-tyrosine-S-[NovH protein] + NADP(+) + H2O = L-tyrosine-S-[NovH protein] + H(+) + O2 + NADPH
Mass and charge balanced.
Compounds:
- (R)-beta-hydroxy-L-tyrosine-S-[NovH protein] (MNXM147652; metacycM:Beta-OH-Tyr-S-NovH), C23H35N4O11PS*2, charge 0, SMILES [*]N[C@@H](COP(=O)([O-])OCC(C)(C)[C@@H](O)C(=O)NCCC(=O)NCCSC(=O)[C@@H]([NH3+])[C@H](O)C1=CC=C(O)C=C1)C([*])=O
- NADP(+) (MNXM5; chebi:58349), C21H25N7O17P3, charge -3, SMILES NC(=O)C1=CC=C[N+]([C@@H]2O[C@H](COP(=O)([O-])OP(=O)([O-])OC[C@H]3O[C@@H](N4C=NC5=C4N=CN=C5N)[C@H](OP(=O)([O-])[O-])[C@@H]3O)[C@@H](O)[C@H]2O)=C1
- H2O (WATER; mnx:WATER), H2O, charge 0, SMILES [H]O[H]
- L-tyrosine-S-[NovH protein] (MNXM148321; metacycM:Tyr-S-NovH), C23H35N4O10PS*2, charge 0, SMILES [*]N[C@@H](COP(=O)([O-])OCC(C)(C)[C@@H](O)C(=O)NCCC(=O)NCCSC(=O)[C@@H]([NH3+])CC1=CC=C(O)C=C1)C([*])=O
- H(+) (MNXM1; mnx:PROTON), H, charge 1, SMILES [H+]
- O2 (MNXM735438; chebi:15379), O2, charge 0, SMILES O=O
- NADPH (MNXM738702; chebi:57783), C21H26N7O17P3, charge -4, SMILES NC(=O)C1=CN([C@@H]2O[C@H](COP(=O)([O-])OP(=O)([O-])OC[C@H]3O[C@@H](N4C=NC5=C4N=CN=C5N)[C@H](OP(=O)([O-])[O-])[C@@H]3O)[C@@H](O)[C@H]2O)C=CC1
EC numbers: 1.14.13

The same reaction in each source database:
- MetaCyc RXN-14663: L-tyrosine-S-[NovH protein] + dioxygen + NADPH + H+ => (R)-beta-hydroxy-L-tyrosine-S-[NovH protein] + NADP+ + H2O
